hypothetical protein (PA0043)

Organism: Pseudomonas aeruginosa PAO1
Location: Cytoplasmic Membrane

Gene Ontology
Component: membrane